PRPF19: innate immunity interactions
Curated in InnateDB. Organism: Homo sapiens.

- EED physically associates with PRPF19 (physical association). anti bait coimmunoprecipitation, epithelial cell, prostate gland, PMID 24457600
- RNF2 (RING1B) physically associates with PRPF19 (physical association). coimmunoprecipitation, epithelial cell, prostate gland, PMID 24457600